Relations of Homo sapiens PXDN in Comparative Toxicogenomics Database, through Pathway Commons
Gene-to-gene relations here were derived automatically, often by joining two papers through a shared chemical. They need not mean that one gene acts on the other.

PXDN has its expression controlled by FGF2 [PMID 37664457].
PXDN is affected by 17alpha-ethynylestradiol [PMID 26865667]; 17beta-estradiol [PMID 22574217]; 4,4'-sulfonyldiphenol [PMID 34186270]; 5-aza-2'-deoxycytidine [PMID 17330099]; Arsenic [PMID 31739468, 36861143]; Arsenic Trioxide [PMID 15761015]; CGP 52608 [PMID 28238834]; FREE Fe [PMID 31739468]; Iron [PMID 31739468]; Mercury [PMID 19937285]; N(alpha)-methyl-L-tryptophan [PMID 31054353]; Vitamin E [PMID 19244175]; aflatoxin B1 [PMID 30157460]; aristolochic acid A [PMID 33212167]; benzo[a]pyrene [PMID 21569818, 22300585, 27901495, 30157460, 32234424, 35870112]; bisphenol A [PMID 34186270]; cerium trichloride [PMID 28954213]; chloropicrin [PMID 28476498]; cisplatin [PMID 27392435]; cobalt dichloride [PMID 22079246]; decabromodiphenyl ether [PMID 31675489]; doxorubicin [PMID 29803840]; ethyl methanesulfonate [PMID 23649840]; formaldehyde [PMID 23649840]; genistein [PMID 26865667].
PXDN is affected by ivermectin [PMID 32959892]; lucanthone [PMID 21148553]; methyl methanesulfonate [PMID 23649840]; methylarsonous acid [PMID 23487506]; oxaliplatin [PMID 16510598]; potassium chromate [PMID 22714537]; propanal [PMID 26079696]; silicon dioxide [PMID 23806026]; silver molecular entity [PMID 29703973]; sodium arsenite [PMID 29301061, 34032870]; sodium dodecyl sulfate [PMID 31734321]; sunitinib [PMID 31533062]; temozolomide [PMID 31758290]; testosterone enanthate [PMID 17440010]; thapsigargin [PMID 29453283]; valproic acid [PMID 29154799]; vorinostat [PMID 17330099].
PXDN is in a complex with RORA.